A lipid-related gene of Rattus norvegicus (LIPID MAPS Proteome Database).

KEGG pathways: Metabolic pathways; Mucin type O-Glycan biosynthesis
Reactome pathways: Asparagine N-linked glycosylation; Biosynthesis of the N-glycan precursor (dolichol lipid-linked oligosaccharide, LLO) and transfer to a nascent protein; Metabolism of proteins; Post-translational protein modification; Sialic acid metabolism; Synthesis of substrates in N-glycan biosythesis
GO function: alpha-N-acetylgalactosaminide alpha-2,6-sialyltransferase activity (IEA)
GO process: oligosaccharide biosynthetic process (IEA); protein glycosylation (IEA)
GO component: Golgi apparatus (IEA); integral component of membrane (IEA)
Domains: Glycosyl transferase, family 29

This is St6galnac1, ST6 (alpha-N-acetyl-neuraminyl-2,3-beta-galactosyl-1,3)-N-acetylgalactosaminide alpha-2,6-sialyltransferase 1 (Rattus norvegicus).